Organism: Plasmodium falciparum (isolate K1 / Thailand)

Sub-pathway: XMP from xanthine
Step 1 of 1: Hypoxanthine-guanine-xanthine phosphoribosyltransferase, gene LACZ, UniProt P07833, EC 2.4.2.22, 2.4.2.8
  hypoxanthine + 5-phospho-alpha-D-ribose 1-diphosphate => IMP + diphosphate [RHEA:17973]
  guanine + 5-phospho-alpha-D-ribose 1-diphosphate => GMP + diphosphate [RHEA:25424]
  xanthine + 5-phospho-alpha-D-ribose 1-diphosphate => XMP + diphosphate [RHEA:10800]
  Cofactors: Mg(2+)
  Location: Cytoplasm
  Function: Catalyzes the transfer of a ribosyl phosphate group from 5-phosphoribose 1-diphosphate to the N(9) of hypoxanthine, guanine or xanthine, leading to IMP, GMP and XMP, respectively. Plays a central role in the generation of purine nucleotides through the purine salvage pathway.

Pathway: XMP biosynthesis via salvage pathway (purine metabolism) in Plasmodium falciparum (isolate K1 / Thailand).
